Transient Receptor Potential Channel Yvc1 Deletion Recovers the Growth Defect of Calcineurin Mutant Under Endoplasmic Reticulum Stress in Candida albicans
The Transient Receptor Potential Channel Yvc1 Deletion Recovers the Growth Defect of Calcineurin Mutant Under Endoplasmic Reticulum Stress in Candida albicans. Liping Peng, et al. Front Microbiol. 2021;12:752670. PMC8669648, F8

Schematic model of Yvc1 regulation cellular calcium concentration to improve growth in the cnb1Δ/Δyvc1Δ/Δ strain under ER stress. The calcineurin mutant strain cnb1Δ/Δ was sensitive to ER stress while the double mutant cnb1Δ/Δyvc1Δ/Δ recovered the growth. The URP pathway was effectively activated in these mutants. However, the deletion of TRP channel Yvc1 could inhibit the release of Ca2+ from vacuole and reduce the cellular calcium concentration in response to ER stress. Thereby, the vacuolar membrane permeability (VMP) was inhibited and the cell vitality was maintained, leading to the improvement of cell growth.
